Pathway figure: Proposed signaling pathways regulating MUC synthesis and secretion
Paper: Host Inflammatory Response Inhibits Escherichia coli O157:H7 Adhesion to Gut Epithelium through Augmentation of Mucin Expression. Yansong Xue, et al. Infect Immun. 2014 May;82(5):1921-1930. PMC3993425, F7
Automatic matches of the figure's words to Homo sapiens gene names (unchecked): TNFRSF1B, TNF, AKT1, NFKB1, AKT3, MAPK3, MAPK1, AKT2

Caption: Proposed signaling pathways regulating MUC synthesis and secretion. TNF-α induces an inflammatory response through the NF-κB signaling pathway mediated by TNFR, with concomitant activation of MAPK/ERK1/2 and PI3K/Akt pathways. These pathways synergistically regulate MUC expression and synthesis. LY294002 and U0126 are specific inhibitors of the PI3K and ERK1/2 signaling pathways, respectively. The arrows indicate demonstrated effects. Steps blocked by inhibitors are indicated.
